Disease: X-linked hypophosphatemia
Species: Homo sapiens
Database: PhosphoSitePlus disease-associated sites

Proteins with increased modification (1):
- SPP1 (secreted phosphoprotein 1): S117-p increased (ASARM peptide carrying phosphorylated residues S117, S120, S123, S126 and S129 contributes towards the hypomineralization occuring in XLH); S126-p increased (ASARM peptide carrying phosphorylated residues S117, S120, S123, S126 and S129 contributes towards the hypomineralization occuring in XLH); S120-p increased (ASARM peptide carrying phosphorylated residues S117, S120, S123, S126 and S129 contributes towards the hypomineralization occuring in XLH); S123-p increased (ASARM peptide carrying phosphorylated residues S117, S120, S123, S126 and S129 contributes towards the hypomineralization occuring in XLH); S129-p increased (ASARM peptide carrying phosphorylated residues S117, S120, S123, S126 and S129 contributes towards the hypomineralization occuring in XLH); PMID 19775205
